Pathway figure: T cell signaling pathways and protein phosphorylation sites identified to be differential between NOD and B6g7 mice in stimulated cells
Paper: QUANTITATIVE PHOSPHOPROTEOMIC ANALYSIS OF T CELL RECEPTOR SIGNALING IN DIABETES PRONE AND RESISTANT MICE. Leo K. Iwai, et al. J Proteome Res. ;9(6):3135-3145. PMC3603002, Figure 6
Automatic matches of the figure's words to Homo sapiens gene names (unchecked): CD4, PTPN6, PTPN11, PXN, PTPRA, SHC1, CDC42, RHO, ITSN2, TXK, LAT, LCK, CD5, CSK, PAG1, LY9

Caption: T cell signaling pathways and protein phosphorylation sites identified to be differential between NOD and B6g7 mice in stimulated cells. In red: high tyrosine-phosphorylation upregulated in NOD; pink: low tyrosine-phosphorylation in NOD; blue: high tyrosine phosphorylation upregulated in B6g7; light blue: low tyrosine phosphorylation upregulated in B6g7; in white: tyrosine-phosphorylation equal in NOD and B6g7 (recompiled from KEGG Pathway database, Refs and ).
